Pbx3 (MGI:MGI:97496)
Organism: Mus musculus
Type: Gene Ontology causal activity model

Annotated activities:
- Pbx3 acts causally upstream of or within regulation of respiratory gaseous exchange by nervous system process [PMID 15527896]
- Pbx3 acts causally upstream of or within adult locomotory behavior [PMID 18155191]
- Pbx3 acts causally upstream of or within dorsal spinal cord development (results in development of spinal cord) [PMID 18155191]
- Pbx3 acts causally upstream of or within neuron development (occurs in spinal cord) [PMID 18155191]
- Pbx3 acts causally upstream of or within respiratory gaseous exchange by respiratory system [PMID 15466398]
- Pbx3 acts causally upstream of or within dorsal spinal cord development (results in development of spinal cord dorsal horn) [PMID 18155191]
- Pbx3 has protein binding; input Pknox1 [PMID 10381567]
- Pbx3 has protein binding; input Tlx3 [PMID 15466398]
- Pbx3 has protein binding; input Meis1 [PMID 15466398]
- Pbx3 has sequence-specific DNA binding [PMID 16847320]
Other statements:
- Pbx3 (located in nucleus (part of CNS neuron (sensu Vertebrata); part of cerebellum)) [PMID 15466398]
- Pbx3 (located in nucleus (part of CNS neuron (sensu Vertebrata); part of pons)) [PMID 15466398]
- Pbx3 (located in nucleus (part of CNS neuron (sensu Vertebrata); part of spinal cord lateral wall)) [PMID 15466398]
- Pbx3 (located in nucleus (part of dorsal root ganglion; part of CNS neuron (sensu Vertebrata))) [PMID 15466398]
- Pbx3 (located in nucleus (part of future spinal cord)) [PMID 18155191]
- Pbx3 (located in nucleus (part of medulla oblongata; part of CNS neuron (sensu Vertebrata))) [PMID 15466398]
- Pbx3 (located in nucleus (part of neuron; part of gut)) [PMID 15466398]
- Pbx3 (located in nucleus (part of smooth muscle cell; part of gut)) [PMID 15466398]
- Pbx3 (located in nucleus (part of spinal cord)) [PMID 18155191]
- Pbx3 (located in nucleus (part of telencephalon)) [PMID 10842069]
- Pbx3 (located in nucleus (part of thalamus; part of CNS neuron (sensu Vertebrata))) [PMID 15466398]
- Pbx3 (part of transcription regulator complex) [PMID 10381567]